Organism: Escherichia coli K-12
Cofactors: Potassium, Magnesium
EC: 6.3.3.1
Copies in the complex: 2

Function
Involved in catalytic activity. ATP + 2-(formamido)-N(1)-(5-phospho-D- ribosyl)acetamidine = ADP + phosphate + 5-amino-1-(5-phospho-D- ribosyl)imidazole.

Reactions catalysed
2-(Formamido)-N1-(5-phospho-D-ribosyl)acetamidine + Adenosine triphosphate => 5-Aminoimidazole ribonucleotide + Phosphate + Adenosine diphosphate + Hydrogen Ion

Enzyme or complex: phosphoribosylformylglycinamide cyclo-ligase (Phosphoribosylformylglycinamidine cyclo-ligase, purM, UniProt P08178)